SMM1 (SGD:S000005298)
Organism: Saccharomyces cerevisiae S288C
Type: Gene Ontology causal activity model

Annotated activities:
- SMM1 acts in tRNA processing [genetic interaction: PMID 12559567]
- SMM1 acts in tRNA modification [mutant phenotype: PMID 14970222]
- SMM1 has tRNA dihydrouridine synthase activity [mutant phenotype: PMID 14970222]
Other statements:
- SMM1 (located in cytoplasm) [high throughput direct assay: PMID 14562095]
- SMM1 (located in nucleus) [high throughput direct assay: PMID 14562095]